23S rRNA pseudouridine(2457) synthase
Rhea reaction RHEA:38871

Enzyme classification: EC 5.4.99.20, 23S rRNA pseudouridine(2457) synthase
Equation: uridine(2457) in 23S rRNA = pseudouridine(2457) in 23S rRNA
Left side:
- uridine(2457) in 23S rRNA: GENERIC:10091; reactive part UMP residue (CHEBI:65315, position 2457)
Right side:
- pseudouridine(2457) in 23S rRNA: GENERIC:10092; reactive part psi-uridine residue (CHEBI:65314, position 2457)
Reaction SMILES (left to right): *O[C@H]1[C@@H](O)[C@H](N2C=CC(=O)NC2=O)O[C@@H]1COP(*)(=O)[O-]>>*O[C@H]1[C@@H](O)[C@H](C2=CNC(=O)NC2=O)O[C@@H]1COP(*)(=O)[O-]
Status: approved, chemically balanced.
Gene Ontology function: GO:0160137 23S rRNA pseudouridine(2457) synthase activity
Cross-references: EcoCyc RXN-11834; MetaCyc RXN-11834
Specific form of: a uridine in rRNA = a pseudouridine in rRNA (RHEA:54568)

Enzymes curated in Swiss-Prot (15 proteins, 15 organisms):
- Escherichia coli (strain K12): rluE, Ribosomal large subunit pseudouridine synthase E (P75966; experimental; PMID:11720289)
- Escherichia coli O157:H7: rluE, Ribosomal large subunit pseudouridine synthase E (Q8X724)
- Escherichia coli O6:H1 (strain CFT073 / ATCC 700928 / UPEC): rluE, Ribosomal large subunit pseudouridine synthase E (Q8FIB6)
- Haemophilus influenzae (strain ATCC 51907 / DSM 11121 / KW20 / Rd): rluE, Ribosomal large subunit pseudouridine synthase E (P44827)
- Pasteurella multocida (strain Pm70): rluE, Ribosomal large subunit pseudouridine synthase E (Q9CKK7)
- Pseudomonas aeruginosa (strain ATCC 15692 / DSM 22644 / CIP 104116 / JCM 14847 / LMG 12228 / 1C / PRS 101 / PAO1): rluE, Ribosomal large subunit pseudouridine synthase E (Q9HX48)
- Salmonella typhi: rluE, Ribosomal large subunit pseudouridine synthase E (Q8Z7G6)
- Salmonella typhimurium (strain LT2 / SGSC1412 / ATCC 700720): rluE, Ribosomal large subunit pseudouridine synthase E (Q8ZPZ1)
- Shigella flexneri: rluE, Ribosomal large subunit pseudouridine synthase E (Q83LF6)
- Vibrio cholerae serotype O1 (strain ATCC 39315 / El Tor Inaba N16961): rluE, Ribosomal large subunit pseudouridine synthase E (Q9F855)
- Vibrio parahaemolyticus serotype O3:K6 (strain RIMD 2210633): rluE, Ribosomal large subunit pseudouridine synthase E (Q87QY8)
- Vibrio vulnificus (strain CMCP6): rluE, Ribosomal large subunit pseudouridine synthase E (Q8DAS3)
- Xanthomonas campestris pv. campestris (strain ATCC 33913 / DSM 3586 / NCPPB 528 / LMG 568 / P 25): rluE, Ribosomal large subunit pseudouridine synthase E (Q8PDR2)
- Xanthomonas citri pv. citri (strain 306): rluE, Ribosomal large subunit pseudouridine synthase E (Q8PQN3)
- Yersinia pestis: rluE, Ribosomal large subunit pseudouridine synthase E (Q8ZFQ3)

Literature: PMID:11720289, PMID:17320904
